Relations of Homo sapiens BCAR3 in Comparative Toxicogenomics Database, through Pathway Commons
This database curates links between chemicals and genes. Its gene-to-gene pairs are inferred by rule, often only because both genes are linked to the same chemical, so the cited papers may not show a direct effect.

BCAR3 has its expression controlled by NOG [PMID 27188386].
BCAR3 is affected by 17beta-estradiol [PMID 20660070, 31614463]; 2,3,7,8-tetrachlorodibenzodioxine [PMID 21570461, 22298810, 22574217]; 5-fluorouracil [PMID 15352031]; Aflatoxin B2 alpha [PMID 30157460]; Arsenic [PMID 32525701]; CGP 52608 [PMID 28238834]; Enterolactone [PMID 19167446]; Lactic Acid [PMID 30851411]; Resveratrol [PMID 19167446]; acetylsalicylic acid [PMID 15928584]; acrolein [PMID 32699268]; adefovir pivoxil [PMID 25596134]; afimoxifene [PMID 21233418]; aflatoxin B1 [PMID 22100608, 30157460, 33354967]; all-trans-retinoic acid [PMID 23724009]; alpha-pinene [PMID 32699268]; aristolochic acid A [PMID 33212167]; avobenzone [PMID 31016361]; benzo[a]pyrene [PMID 27901495, 30157460]; benzo[a]pyrene diol epoxide I [PMID 19150397, 20382639]; bisphenol A [PMID 29275510, 31601247]; cadmium dichloride [PMID 19010381, 25596134]; caffeine [PMID 35688186]; chloroacetaldehyde [PMID 25596134]; chloropicrin [PMID 26352163, 28476498].
BCAR3 is affected by cisplatin [PMID 19561079, 21858171, 22023808, 25596134, 27392435]; cobalt dichloride [PMID 19320972]; copper(II) oxide [PMID 22077320]; copper(II) sulfate [PMID 19549813]; coumestrol [PMID 19167446]; crocidolite asbestos [PMID 18687144]; cyclosporin A [PMID 20106945, 25562108, 25596134]; cytarabine [PMID 21198554]; dioxygen [PMID 25596134]; dorsomorphin [PMID 27188386]; doxorubicin [PMID 29803840]; estrogen [PMID 21233418]; formaldehyde [PMID 20655997, 23416264]; genistein [PMID 22228119]; isobutanol [PMID 29432896]; menadione [PMID 20044591]; methylmercury chloride [PMID 28001369]; ozone [PMID 32699268]; paracetamol [PMID 25596134, 29067470, 33387578]; phenobarbital [PMID 19159669]; piroxicam [PMID 21858171]; poly(ethylene glycol) [PMID 24888373]; progesterone [PMID 20660070]; quercetin [PMID 21632981]; silicon dioxide [PMID 19073995, 25351596, 25895662, 29203145, 33720480].
BCAR3 is affected by temozolomide [PMID 31758290]; trichostatin A [PMID 24935251, 26272509, 27188386]; urethane [PMID 28818685]; valproic acid [PMID 24383497, 24935251]; volatile organic compound [PMID 32699268]; zoledronic acid [PMID 25596134].
BCAR3 is in a complex with RORA.